Pathway figure: ERK shuttling between the nucleus and cytoplasm regulates myogenesis
Paper: Nuclear to cytoplasmic shuttling of ERK promotes differentiation of muscle stem/progenitor cells. Inbal Michailovici, et al. Development. 2014 Jul;141(13):2611-2620. PMC4067960, F8
Possible Homo sapiens genes, matched automatically to the figure's text: FGF16, FGF6, FGF23, FGF21, FGF18, FGF17, FGF22, FGF19, MAPK3, RAF1, FGF4, FGF12, FGF7, FGF1, FGF2, FGF20, FGF11, FGF13, FGF8, FGF3, MAPK1, ARAF, FGF10, FGF14, MAP2K2, NANS, FGF5, BRAF, FGF9, MAP2K1

Caption: ERK shuttling between the nucleus and cytoplasm regulates myogenesis. This model demonstrates that FGF-ERK signaling cascade acts to block the premature differentiation of myogenesis in the embryo. This pathway leads to the phosphorylation of ERK by MEK and its translocation to the nucleus where it promotes cell cycle progression (and can inhibit muscle differentiation). Inhibition of ERK nuclear translocation leads to robust myogenic differentiation in muscle progenitors and in muscle satellite cells.
